TRPV5: innate immunity interactions
Curated in InnateDB. Organism: Homo sapiens.

TRPV5 interacts with EGR1 (physical association; TRPV5 dna). chromatin immunoprecipitation assay, prostate cancer cell line, PMID 19032775